Rbm46 (MGI:MGI:3645057)
GO-CAM causal activity model. Organism: Mus musculus.

Annotated activities:
- Rbm46 has RNA binding [direct assay: PMID 25397698]
- Rbm46 acts causally upstream of or within trophectodermal cell differentiation [mutant phenotype: PMID 25397698]
- Rbm46 acts causally upstream of or within mRNA stabilization [direct assay: PMID 25397698]
Other statements:
- Rbm46 (located in nucleus) [direct assay: PMID 25397698]